MNXR183854: O-sialoglycoprotein endopeptidase

Reaction: 2 Peptides-holder = a O-sialoglycoprotein + H2O
Mass and charge balanced.
Compounds:
- Peptides-holder (MNXM1091371; seedM:cpd36163), C2H3NO2*2, charge 0, SMILES [*][NH2+][C@@H]([*])C(=O)[O-]
- a O-sialoglycoprotein (MNXM20041; metacycM:O-Sialoglycoproteins), C4H4N2O3*4, charge 0, SMILES [*]N[C@@H]([*])C(=O)N[C@@H]([*])C(=O)O[*]
- H2O (WATER; mnx:WATER), H2O, charge 0, SMILES [H]O[H]
EC numbers: 3.4.24.57 (O-sialoglycoprotein endopeptidase)

The same reaction in each source database:
- ModelSEED rxn41093: H2O + O-Sialoglycoproteins = H+ + 2 Peptides-holder
